LASP1NB (Homo sapiens): relations recorded in Comparative Toxicogenomics Database
This database curates links between chemicals and genes. Its gene-to-gene pairs are inferred by rule, often only because both genes are linked to the same chemical, so the cited papers may not show a direct effect.

LASP1NB has its expression controlled by NOG [PMID 27188386].
LASP1NB is affected by N,N-diethyl-m-toluamide [PMID 28991164]; aristolochic acid A [PMID 33212167]; dorsomorphin [PMID 27188386]; fipronil [PMID 28991164]; phenylmercury acetate [PMID 26272509, 27188386].